MNXR195650: reaction in the MetaNetX namespace

Reaction: 4-coumaroyl-CoA + agmatine = (E)-p-coumaroylagmatine(1+) + H(+) + CoA
Mass and charge balanced.
Compounds:
- 4-coumaroyl-CoA (MNXM1363815; chebi:57355), C30H38N7O18P3S, charge -4, SMILES CC(C)(COP(=O)([O-])OP(=O)([O-])OC[C@H]1O[C@@H](N2C=NC3=C2N=CN=C3N)[C@H](O)[C@@H]1OP(=O)([O-])[O-])[C@@H](O)C(=O)NCCC(=O)NCCSC(=O)C=CC1=CC=C(O)C=C1
- agmatine (MNXM328; chebi:58145), C5H16N4, charge 2, SMILES NC(=[NH2+])NCCCC[NH3+]
- (E)-p-coumaroylagmatine(1+) (MNXM1369250; chebi:86078), C14H21N4O2, charge 1, SMILES NC(=[NH2+])NCCCCNC(=O)/C=C/C1=CC=C(O)C=C1
- H(+) (MNXM1; mnx:PROTON), H, charge 1, SMILES [H+]
- CoA (MNXM727276; chebi:57287), C21H32N7O16P3S, charge -4, SMILES CC(C)(COP(=O)([O-])OP(=O)([O-])OC[C@H]1O[C@@H](N2C=NC3=C2N=CN=C3N)[C@H](O)[C@@H]1OP(=O)([O-])[O-])[C@@H](O)C(=O)NCCC(=O)NCCS
EC numbers: 2.3.1

The same reaction in each source database:
- SABIO-RK 1762: 4-Coumaroyl-CoA + Agmatine = Coenzyme A + N-(4-Guanidinobutyl)-4-hydroxycinnamide
